znf219 (ZFIN:ZDB-GENE-110623-1)
Organism: Danio rerio
Type: Gene Ontology causal activity model

Annotated activities:
- znf219 acts causally upstream of or within notochord development [PMID 24155663]